A compound

[Properties]
* Formula: C23H25N5O5
* Exact mass: 451.1856
* Mol weight: 451.47

This compound is Doxazosin.
KEGG compound C06970

[Comment]
* Same as: D07874

[Cross-references]
* CAS: 74191-85-8
* PubChem: 9184
* NIKKAJI: J21.371C
